LINC00842 (Homo sapiens): relations recorded in Comparative Toxicogenomics Database

LINC00842 is affected by 17beta-estradiol [PMID 31614463]; N,N-diethyl-m-toluamide [PMID 28991164]; S-(1,2-dichlorovinyl)-L-cysteine [PMID 33725128]; aflatoxin B1 [PMID 30157460]; benzo[e]pyrene [PMID 30157460]; fipronil [PMID 28991164]; folic acid [PMID 21867686]; methapyrilene [PMID 30157460]; triclosan [PMID 30510588]; valproic acid [PMID 29501571].